UDP-N-acetyl-alpha-D-glucosamine biosynthesis in Wolbachia pipientis wMel

Class: Nucleotide-sugar biosynthesis

Sub-pathway: N-acetyl-alpha-D-glucosamine 1-phosphate from alpha-D-glucosamine 6-phosphate (route II)
Step 2 of 2: Bifunctional protein GlmU, gene glmU (WD_0133), UniProt Q73IM4, EC 2.7.7.23, 2.3.1.157
  alpha-D-glucosamine 1-phosphate + acetyl-CoA = N-acetyl-alpha-D-glucosamine 1-phosphate + CoA + H(+) [RHEA:13725]
  N-acetyl-alpha-D-glucosamine 1-phosphate + UTP + H(+) = UDP-N-acetyl-alpha-D-glucosamine + diphosphate [RHEA:13509]
  Cofactors: Mg(2+)
  Location: Cytoplasm
  Function: Catalyzes the last two sequential reactions in the de novo biosynthetic pathway for UDP-N-acetylglucosamine (UDP-GlcNAc). The C-terminal domain catalyzes the transfer of acetyl group from acetyl coenzyme A to glucosamine-1-phosphate (GlcN-1-P) to produce N-acetylglucosamine-1-phosphate (GlcNAc-1-P), which is converted into UDP-GlcNAc by the transfer of uridine 5-monophosphate (from uridine 5-triphosphate), a reaction catalyzed by the N-terminal domain.
  Evidence for the pathway: by sequence model

Sub-pathway: UDP-N-acetyl-alpha-D-glucosamine from N-acetyl-alpha-D-glucosamine 1-phosphate
Step 1 of 1: Bifunctional protein GlmU, gene glmU (WD_0133), UniProt Q73IM4, EC 2.7.7.23, 2.3.1.157
  alpha-D-glucosamine 1-phosphate + acetyl-CoA = N-acetyl-alpha-D-glucosamine 1-phosphate + CoA + H(+) [RHEA:13725]
  N-acetyl-alpha-D-glucosamine 1-phosphate + UTP + H(+) = UDP-N-acetyl-alpha-D-glucosamine + diphosphate [RHEA:13509]
  Cofactors: Mg(2+)
  Location: Cytoplasm
  Function: Catalyzes the last two sequential reactions in the de novo biosynthetic pathway for UDP-N-acetylglucosamine (UDP-GlcNAc). The C-terminal domain catalyzes the transfer of acetyl group from acetyl coenzyme A to glucosamine-1-phosphate (GlcN-1-P) to produce N-acetylglucosamine-1-phosphate (GlcNAc-1-P), which is converted into UDP-GlcNAc by the transfer of uridine 5-monophosphate (from uridine 5-triphosphate), a reaction catalyzed by the N-terminal domain.
  Evidence for the pathway: by sequence model
